Organism: Saccharomyces cerevisiae S288C
Source: YeastPathways SGD 22.5

Reactions in order:
1. L-tyrosine + 2-oxoglutarate <=> 4-hydroxyphenylpyruvate + L-glutamate (EC 2.6.1.1, 2.6.1.57, 2.6.1.5, 2.6.1.27)
   enzyme: L-tyrosine:2-oxoglutarate aminotransferase, encoded by ARO8 (YGL202W); cofactors: pyridoxal 5'-phosphate; evidence: experimental, PMID 9491082
   follows step 4
2. chorismate => prephenate (EC 5.4.99.5)
   enzyme: chorismate mutase, encoded by ARO7 (YPR060C)
3. NADP+ + prephenate => NADPH + CO2 + 4-hydroxyphenylpyruvate (EC 1.3.1.13)
   no enzyme is linked to this step in the database
4. 4-hydroxyphenylpyruvate + L-alanine <=> L-tyrosine + pyruvate (EC 2.6.1.58)
   enzyme: L-tyrosine:pyruvate aminotransferase, encoded by ARO9 (YHR137W); evidence: experimental, PMID 9491082
   follows step 1

Genes (4): ARO8, ARO7, ARO9, TYR1

The pathway described above is: tyrosine biosynthesis

Identifier: PWY3O-4120
Synonyms: tyrsyn; tyrosine biosynthesis I
Pathway class: L-tyrosine Biosynthesis
Part of: superpathway of aromatic amino acid biosynthesis; superpathway of chorismate metabolism
Linked pathways: chorismate -> chorismate biosynthesis
Evidence: author statement
References: PMID 9491082, 1943992

Summary:
Biosynthesis of the aromatic amino acids tyrosine, phenylalanine, and tryptophan proceeds via a common pathway to chorismate, at which point the pathway branches[PMID 1943992]. One branch proceeds to tyrosine and phenylalanine, and the other to tryptophan. The series of reactions to chorismate, called the shikimate pathway, and the series of reactions from chorismate to tryptophan have been found to be common to all eukaryotes and prokaryotes studied thus far (as reported in [PMID 1943992]). In contrast, there appears to be two separate routes for tyrosine and phenylalanine biosynthesis from chorismate, only one of which has been found in S. cerevisiae [PMID 1943992]. S. cerevisiae, similar to E. coli, synthesize tyrosine and phenylalanine via the intermediate 4-hydroxyphenylpyruvate and phenylpyruvate, respectively, whereas some other organisms synthesize them via arogenate [PMID 1943992].

Aromatic amino acid biosynthesis in S. cerevisiae is controlled by a combination of feedback inhibition, activation of enzyme activity, and regulation of enzyme synthesis [PMID 1943992]. The carbon flow through the pathways is regulated primarily at the initial step and the branching points by the terminal end-products. The initial step of chorismate biosynthesis can be catalyzed by two isoenzymes Aro3p or Aro4p, whereby Aro3p is inhibited by phenylalanine, and Aro4p by tyrosine [PMID 1943992]. The first step in the phenylalanine-tyrosine branch is feedback inhibited by tyrosine and activated by tryptophan, and the first step in the tryptophan branch is feedback inhibited by tryptophan [PMID 1943992]. The transcriptional activator GCN4 regulates most of the genes encoding for the aromatic amino acid biosynthetic enzymes; however, no GCN4 regulation was found for TYR1 of the tyrosine branch, ARO7 of the tyrosine and phenylalanine branch or TRP1 of the tryptophan branch, [PMID 1943992].
